Text mining of the figure suggests these Homo sapiens genes: H2AX, RNF2, RNF40, RNF20, RNF24, RNF31, RNF39, RNF34, RNF25, RNF26, RNF38, RNF32, ATM, RNF168, RNF8, BRCA1

Caption: Role of histone PTMs in DNA damage repair. (A) Before DNA damage, L3MBTL1 and JMJD2A (possibly also JMJD2B) bind, via their Tudor domains, to H4K20me2 (red hexagons), hindering access by DNA repair proteins, such as 53BP1. (B) When double-strand DNA breaks occur (red arrow), the DNA damage–sensing proteins, such as MRN, act to initiate cascades of protein and histone tail PTMs (blue-shaded area). In particular, the phosphorylation of H2A at S139 represents the conversion of H2A into H2A.X. Subsequent chromatin-remodeling events occur as a consequence of H2B ubiquitination (green-shaded area), whereas further ubiquitination events on H2A.X alter local chromatin structure (pink-shaded area). This latter RNF8/RNF168-catalyzed H2A ubiquitination pathway also polyubiquitinates JMJD2A/B for degradation, whereas L3MBTL1 is removed by RNF8-mediated ubiquitination. This then allows DSBs in DNA to be repaired by homologous recombinant repair (HRR), where joining occurs between two similar or identical strands of DNA (C); or by nonhomologous end joining (NHEJ), in which the two DNA ends are joined directly, usually with no sequence homology, although, in some cases, regions of microhomology are used (D). (C) During HRR, TIP60 acetylates H4K16, RNF8 ubiquitinates H2AK63, and selectively allows for BRCA1 binding but not 53BP1. (D) If NHEJ is required, H4K16 is deacetylated (presumably by HDAC1,2) and H2AK15 is ubiquitinated. 53BP1 binds to both H4K20me2 and H2AK15ub, whereas BRCA1 is excluded. To illustrate 53BP1 oligmer formation, only histone H4 and H2AX tails are illustrated in this panel.
Paper: Histone Modifications and Cancer. James E. Audia, et al. Cold Spring Harb Perspect Biol. 2016 Apr;8(4):a019521. PMC4817802, F4
Pathway figure: Role of histone PTMs in DNA damage repair
